MNXR157772: Glucosyltransferase II LPS core synthesis min

Reaction: Galactosyl-glucosyl-inner-core-oligosaccharide-lipid-A min (MNXM1092987) + UDP-alpha-D-glucose (MNXM1364019) = Glucosyl-galactosyl-glucosyl-inner-core-oligosaccharide-lipid-A min (MNXM1093025) + UDP (MNXM1102128)
Not balanced or not checked.
Compounds:
- Galactosyl-glucosyl-inner-core-oligosaccharide-lipid-A min (MNXM1092987; biggM:gagicolipamin)
- UDP-alpha-D-glucose (MNXM1364019; chebi:58885), C15H22N2O17P2, charge -2, SMILES O=C1C=CN([C@@H]2O[C@H](COP(=O)([O-])OP(=O)([O-])O[C@H]3O[C@H](CO)[C@@H](O)[C@H](O)[C@H]3O)[C@@H](O)[C@H]2O)C(=O)N1
- Glucosyl-galactosyl-glucosyl-inner-core-oligosaccharide-lipid-A min (MNXM1093025; biggM:ggagicolipamin)
- UDP (MNXM1102128; chebi:58223), C9H11N2O12P2, charge -3, SMILES O=C1C=CN([C@@H]2O[C@H](COP(=O)([O-])OP(=O)([O-])[O-])[C@@H](O)[C@H]2O)C(=O)N1

The same reaction in each source database:
- BiGG GLCTR2min (Glucosyltransferase II LPS core synthesis min): H+ + UDP C9H11N2O12P2 + Glucosyl-galactosyl-glucosyl-inner-core-oligosaccharide-lipid-A min = UDPglucose + Galactosyl-glucosyl-inner-core-oligosaccharide-lipid-A min
